PROC
Organism: Homo sapiens
Protein name: Vitamin K-dependent protein C

Ligands in cell-cell communication lists:
F5 (Coagulation factor V): listed by NicheNet v2
PROCR (Endothelial protein C receptor): listed by HPMR (via LIANA); most lists have ligand and receptor the other way round
PROS1 (Vitamin K-dependent protein S): listed by NicheNet v2
SERPINA5 (Plasma serine protease inhibitor): listed by NicheNet v2